General microbial modulation of Ras signaling
RESEARCH CHALLENGES IN STAGE III AND IV RAS-ASSOCIATED CANCERS: A Narrative Review of the Complexities and Functions of the Family of RAS Genes and Ras Proteins in Housekeeping and Tumorigenesis. Richard A. McDonald, et al. Biology (Basel). 2025 Aug;14(8). PMC12383533, F8

Mechanisms of general microbial modulation of Ras signaling. (A) Fusobacterium nucleatum is associated with KRAS mutation, reprogramming the tumor microenvironment by recruiting tumor-infiltrating immune cells and releasing pro-metastatic cytokines. (B) Reovirus is a virus that can replicate in cells with activated Ras signaling, promoting the release of progeny virions and oncolysis. (C) Adenovirus and hepatitis B virus (HBV) alter cell cycle progression by activating the Ras/RAF/MEK/ERK pathway, driving uncontrolled proliferation, oncogenesis, and metastasis
